Coenzyme A biosynthesis in Chlamydia caviae (strain ATCC VR-813 / DSM 19441 / 03DC25 / GPIC) (Chlamydophila caviae)

Class: Cofactor biosynthesis

Sub-pathway: CoA from (R)-pantothenate
Step 5 of 5: Dephospho-CoA kinase, gene coaE (CCA_00129), UniProt Q824L6, EC 2.7.1.24
  3'-dephospho-CoA + ATP = ADP + CoA + H(+) [RHEA:18245]
  Location: Cytoplasm
  Function: Catalyzes the phosphorylation of the 3'-hydroxyl group of dephosphocoenzyme A to form coenzyme A.
  Evidence for the pathway: by sequence model
